palomid 529
Homo sapiens, Comparative Toxicogenomics Database, MeSH C533469

Interactions in context:
- PTEN protein results in decreased susceptibility to palomid 529 (PMID 21551258)
